mogroside IIIX + UDP-alpha-D-glucose = mogroside IVX + UDP + H(+)
Rhea reaction RHEA:81951

Left side:
- mogroside IIIX [mogroside IIIA]: CHEBI:229952; formula C48H82O19, charge 0; SMILES C[C@H](CC[C@@H](O[C@@H]1O[C@H](CO[C@@H]2O[C@H](CO)[C@@H](O)[C@H](O)[C@H]2O)[C@@H](O)[C@H](O)[C@H]1O)C(C)(C)O)[C@H]1CC[C@@]2(C)[C@@H]3CC=C4[C@@H](CC[C@H](O[C@@H]5O[C@H](CO)[C@@H](O)[C@H](O)[C@H]5O)C4(C)C)[C@]3(C)[C@H](O)C[C@]12C
- UDP-alpha-D-glucose [UDP-α-D-glucose(2−)]: CHEBI:58885; formula C15H22N2O17P2, charge -2; SMILES O=c1ccn([C@@H]2O[C@H](COP(=O)([O-])OP(=O)([O-])O[C@H]3O[C@H](CO)[C@@H](O)[C@H](O)[C@H]3O)[C@@H](O)[C@H]2O)c(=O)[nH]1
Right side:
- mogroside IVX: CHEBI:232053; formula C54H92O24, charge 0; SMILES C[C@H](CC[C@@H](O[C@@H]1O[C@H](CO[C@@H]2O[C@H](CO)[C@@H](O)[C@H](O)[C@H]2O)[C@@H](O)[C@H](O)[C@H]1O)C(C)(C)O)[C@H]1CC[C@@]2(C)[C@@H]3CC=C4[C@@H](CC[C@H](O[C@@H]5O[C@H](CO)[C@@H](O)[C@H](O)[C@H]5O[C@@H]5O[C@H](CO)[C@@H](O)[C@H](O)[C@H]5O)C4(C)C)[C@]3(C)[C@H](O)C[C@]12C
- UDP [UDP(3−)]: CHEBI:58223; formula C9H11N2O12P2, charge -3; SMILES O=c1ccn([C@@H]2O[C@H](COP(=O)([O-])OP(=O)([O-])[O-])[C@@H](O)[C@H]2O)c(=O)[nH]1
- H(+) [hydron]: CHEBI:15378; formula H, charge 1; SMILES [H+]
Reaction SMILES (left to right): [H][C@@]12CC=C3C(C)(C)[C@@H](O[C@@H]4O[C@H](CO)[C@@H](O)[C@H](O)[C@H]4O)CC[C@@]3([H])[C@]1(C)[C@H](O)C[C@@]1(C)[C@@]2(C)CC[C@]1([H])[C@H](C)CC[C@@H](O[C@@H]1O[C@H](CO[C@@H]2O[C@H](CO)[C@@H](O)[C@H](O)[C@H]2O)[C@@H](O)[C@H](O)[C@H]1O)C(C)(C)O.O=C1C=CN([C@@H]2O[C@H](COP(=O)([O-])OP(=O)([O-])O[C@H]3O[C@H](CO)[C@@H](O)[C@H](O)[C@H]3O)[C@@H](O)[C@H]2O)C(=O)N1>>[H][C@@]12CC=C3C(C)(C)[C@@H](O[C@@H]4O[C@H](CO)[C@@H](O)[C@H](O)[C@H]4O[C@@H]4O[C@H](CO)[C@@H](O)[C@H](O)[C@H]4O)CC[C@@]3([H])[C@]1(C)[C@H](O)C[C@@]1(C)[C@@]2(C)CC[C@]1([H])[C@H](C)CC[C@@H](O[C@@H]1O[C@H](CO[C@@H]2O[C@H](CO)[C@@H](O)[C@H](O)[C@H]2O)[C@@H](O)[C@H](O)[C@H]1O)C(C)(C)O.O=C1C=CN([C@@H]2O[C@H](COP(=O)([O-])OP(=O)([O-])[O-])[C@@H](O)[C@H]2O)C(=O)N1.[H+]
Status: approved, chemically balanced.

Literature: PMID:36248741
